Organism: Homo sapiens (Human)

Sub-pathway: AMP from 3',5'-cyclic AMP
Step 1 of 1: cAMP and cAMP-inhibited cGMP 3',5'-cyclic phosphodiesterase 10A, gene PDE10A, UniProt Q9Y233, EC 3.1.4.17
  a nucleoside 3',5'-cyclic phosphate + H2O = a nucleoside 5'-phosphate + H(+) [RHEA:14653] PMID:10373451, PMID:10393245, PMID:17389385, PMID:27058447
  3',5'-cyclic AMP + H2O = AMP + H(+) [RHEA:25277] PMID:10373451, PMID:10393245, PMID:16330539, PMID:17389385, PMID:27058447
  3',5'-cyclic GMP + H2O = GMP + H(+) [RHEA:16957] PMID:10373451, PMID:10393245, PMID:17389385, PMID:27058447
  Cofactors: a divalent metal cation
  Regulation: Inhibited by dipyridamole and moderately by IBMX. cGMP acts as an allosteric activator.
  Location: Cytoplasm, cytosol
  Function: Plays a role in signal transduction by regulating the intracellular concentration of cyclic nucleotides (PubMed:10373451, PubMed:10393245, PubMed:16330539, PubMed:17389385, PubMed:27058447). Can hydrolyze both cAMP and cGMP, but has higher affinity for cAMP and is more efficient with cAMP as substrate (PubMed:10373451, PubMed:10393245, PubMed:17389385, PubMed:27058447). May play a critical role in regulating cAMP and cGMP levels in the striatum, a region of the brain that contributes to the control of movement and cognition (PubMed:27058447).
  Evidence for the pathway: experimental (PMID:10373451, PMID:10393245, PMID:16330539, PMID:17389385, PMID:27058447)
Step 1 of 1: 3',5'-cyclic-AMP phosphodiesterase 4A, gene PDE4A, UniProt P27815, EC 3.1.4.53
  3',5'-cyclic AMP + H2O => AMP + H(+) [RHEA:25277] PMID:11566027, PMID:2160582
  3',5'-cyclic AMP + H2O => AMP + H(+) [RHEA:25277] PMID:11306681, PMID:15738310
  3',5'-cyclic AMP + H2O => AMP + H(+) [RHEA:25277] PMID:15738310
  3',5'-cyclic AMP + H2O => AMP + H(+) [RHEA:25277] PMID:7888306
  3',5'-cyclic AMP + H2O => AMP + H(+) [RHEA:25277] PMID:9677330
  3',5'-cyclic AMP + H2O => AMP + H(+) [RHEA:25277] PMID:11306681, PMID:15738310, PMID:17727341
  3',5'-cyclic AMP + H2O => AMP + H(+) [RHEA:25277] PMID:18095939
  Cofactors: Zn(2+), Mg(2+), Mn(2+)
  Regulation: [Isoform 1]: Inhibited by rolipram, cilomilast, Ro 20-1724, roflumilast and denbufylline.
  Regulation: [Isoform 2]: Inhibited by rolipram, cilomilast, Ro 20-1724, roflumilast and denbufylline.
  Regulation: [Isoform 3]: Inhibited by rolipram.
  Regulation: [Isoform 4]: Inhibited by rolipram.
  Regulation: [Isoform 6]: Inhibited by rolipram, cilomilast, Ro 20-1724, roflumilast and denbufylline.
  Regulation: [Isoform 7]: Inhibited by rolipram and cilomilast.
  Location: [Isoform 1]: Cytoplasm, perinuclear region. [Isoform 2]: Cytoplasm, perinuclear region. Cell projection, ruffle membrane. [Isoform 3]: Cytoplasm, cytosol. [Isoform 4]: Membrane; Peripheral membrane protein. [Isoform 6]: Cytoplasm, perinuclear region. [Isoform 7]: Cytoplasm, cytosol. Membrane; Peripheral membrane protein
  Function: Hydrolyzes the second messenger 3',5'-cyclic AMP (cAMP), which is a key regulator of many important physiological processes.
  Function: [Isoform 1]: Efficiently hydrolyzes cAMP.
  Function: [Isoform 2]: Efficiently hydrolyzes cAMP.
  Function: [Isoform 3]: Efficiently hydrolyzes cAMP. The phosphodiesterase activity is not affected by calcium, calmodulin or cyclic GMP (cGMP) levels. Does not hydrolyze cGMP.
  Function: [Isoform 4]: Efficiently hydrolyzes cAMP.
  Function: [Isoform 6]: Efficiently hydrolyzes cAMP.
  Function: [Isoform 7]: Efficiently hydrolyzes cAMP.
  Evidence for the pathway: curator inference (PMID:15738310)
Step 1 of 1: 3',5'-cyclic-AMP phosphodiesterase 4B, gene PDE4B, UniProt Q07343, EC 3.1.4.53
  3',5'-cyclic AMP + H2O => AMP + H(+) [RHEA:25277] PMID:15260978, PMID:17519386, PMID:8392015, PMID:9371714
  Cofactors: Zn(2+), Mg(2+), Mn(2+)
  Regulation: Inhibited by rolipram.
  Location: [Isoform PDE4B5]: Cytoplasm. Cell membrane
  Function: Hydrolyzes the second messenger cAMP, which is a key regulator of many important physiological processes (PubMed:15260978). May be involved in mediating central nervous system effects of therapeutic agents ranging from antidepressants to antiasthmatic and anti-inflammatory agents.
  Evidence for the pathway: curator inference (PMID:15260978, PMID:8392015, PMID:9371714)
Step 1 of 1: 3',5'-cyclic-AMP phosphodiesterase 4C, gene PDE4C, UniProt Q08493, EC 3.1.4.53
  3',5'-cyclic AMP + H2O => AMP + H(+) [RHEA:25277] PMID:7843419
  Cofactors: Zn(2+), Mg(2+), Mn(2+)
  Regulation: Inhibited by rolipram.
  Location: Cell projection, cilium
  Function: Hydrolyzes the second messenger cAMP, which is a key regulator of many important physiological processes.
  Evidence for the pathway: curator inference (PMID:7843419)
Step 1 of 1: 3',5'-cyclic-AMP phosphodiesterase 4D, gene PDE4D, UniProt Q08499, EC 3.1.4.53
  3',5'-cyclic AMP + H2O => AMP + H(+) [RHEA:25277] PMID:9371713
  Cofactors: Zn(2+), Mg(2+), Mn(2+)
  Regulation: Inhibited by rolipram. Activated by phosphatidic acid.
  Location: Apical cell membrane. Cytoplasm. Membrane. Cytoplasm, cytoskeleton. Cytoplasm, cytoskeleton, microtubule organizing center, centrosome
  Function: Hydrolyzes the second messenger cAMP, which is a key regulator of many important physiological processes.
  Evidence for the pathway: experimental (PMID:9371713)
Step 1 of 1: High affinity 3',5'-cyclic-AMP phosphodiesterase 7A, gene PDE7A, UniProt Q13946, EC 3.1.4.53
  3',5'-cyclic AMP + H2O = AMP + H(+) [RHEA:25277] PMID:8389765, PMID:9195912
  Cofactors: a divalent metal cation
  Regulation: Insensitive to all selective PDE inhibitors.
  Location: [Isoform PDE7A1]: Cytoplasm, cytosol. [Isoform PDE7A2]: Cytoplasm
  Function: Hydrolyzes the second messenger cAMP, which is a key regulator of many important physiological processes (PubMed:19350606, PubMed:8389765, PubMed:9195912). May have a role in muscle signal transduction (PubMed:9195912).
  Evidence for the pathway: experimental (PMID:8389765, PMID:9195912)
Step 1 of 1: 3',5'-cyclic-AMP phosphodiesterase 7B, gene PDE7B, UniProt Q9NP56, EC 3.1.4.53
  3',5'-cyclic AMP + H2O = AMP + H(+) [RHEA:25277] PMID:10814504, PMID:10872825
  Cofactors: a divalent metal cation
  Regulation: Inhibited by dipyridamole, IBMX and SCH 51866 (PubMed:10814504, PubMed:10872825). Insensitive to zaprinast, rolipram, and milrinone (PubMed:10814504, PubMed:10872825).
  Function: Hydrolyzes the second messenger cAMP, which is a key regulator of many important physiological processes (PubMed:10814504, PubMed:10872825). May be involved in the control of cAMP-mediated neural activity and cAMP metabolism in the brain (PubMed:10814504).
  Evidence for the pathway: experimental (PMID:10814504, PMID:10872825)
Step 1 of 1: High affinity cAMP-specific and IBMX-insensitive 3',5'-cyclic phosphodiesterase 8A, gene PDE8A, UniProt O60658, EC 3.1.4.53
  3',5'-cyclic AMP + H2O = AMP + H(+) [RHEA:25277]
  Cofactors: a divalent metal cation
  Regulation: Inhibited by dipyridimole. Insensitive to selective PDE inhibitors including rolipram and zaprinast as well as to the non-selective inhibitor, IBMX. Unaffected by cGMP.
  Function: Hydrolyzes the second messenger cAMP, which is a key regulator of many important physiological processes (PubMed:18983167). May be involved in maintaining basal levels of the cyclic nucleotide and/or in the cAMP regulation of germ cell development (PubMed:18983167). Binding to RAF1 reduces RAF1 'Ser-259' inhibitory-phosphorylation and stimulates RAF1-dependent EGF-activated ERK-signaling (PubMed:23509299). Protects against cell death induced by hydrogen peroxide and staurosporine (PubMed:23509299).
Step 1 of 1: High affinity cAMP-specific and IBMX-insensitive 3',5'-cyclic phosphodiesterase 8B, gene PDE8B, UniProt O95263, EC 3.1.4.53
  3',5'-cyclic AMP + H2O = AMP + H(+) [RHEA:25277] PMID:12681444
  Cofactors: a divalent metal cation
  Regulation: Inhibited by dipyridimole. Insensitive to selective PDE inhibitors including rolipram and milrinone as well as to the non-selective inhibitor, IBMX. Unaffected by cGMP.

Pathway: 3',5'-cyclic AMP degradation (purine metabolism) in Homo sapiens (Human).
